Recycling of bile acids and salts

Organism: Homo sapiens
Source: Reactome R-HSA-159418; GO: bile acid and bile salt transport (GO:0015721)

Parent pathway: Bile acid and bile salt metabolism

Of the 20-40 grams of bile salts released daily by the liver, all but approximately 0.5 grams are reabsorbed from the intestine, returned to the liver, and re-used. This recycling involves a series of transport processes: uptake by enterocytes mediated by ASBT (SLC10A2), traversal of the enterocyte cytosol mediated by ileal bile acid binding protein (I-BABP - FABP6), efflux from enterocytes mediated by MRP3 (ABCC3), travel through the portal blood as a complex with albumin, and uptake by hepatocytes mediated by Na+-taurocholate transporting protein (NTPC - SLC10A1) and, to a lesser extent by organic anion transporting proteins A, C, and 8 (OATPA - SLCO1A2, OATPC - SLCO1B1, and OATP-8 - SLCO1B3). Once returned to the hepatocyte cytosol, bile acids (generated in the intestine by the action of bacteria on secreted bile salts) are activated by conjugation with coenzyme A, then coupled to glycine or taurine, regenerating bile salts for re-export into the bile, mediated by the bile salt export pump, ABCB11 (Kullak-Ublick et al. 2004; Mihalik et al. 2002; Trauner and Boyer 2003). Unmodified bile salts returned to the hepatocyte cytosol can be re-exported by ABCB11 without further modification.
Evidence (PubMed): 14699511, 621437, 12663868, 11980911, 8034703

Steps, following the curated links (steps without a link are placed after those that make their inputs):

Step 1: FXR binds bile acids
The nuclear orphan protein bile acid receptor aka farnesoid X-activated receptor (NR1H4 aka FXR) can be activated by bile acids and their salts, its physiological ligands. Mouse Nrih4 is highly expressed in the liver, intestine, kidney and adrenal gland, and to a lesser extent in white adipose tissue and heart (Zhang et al. 2003). Bile acids tested to activate NR1H4 are chenodeoxycholic acid (CDCA), lithocholic acid (LCHA) and deoxycholic acid (DCA) (Parks et al. 1999, Makishima et al. 1999).
Once bound to its ligand, activated NR1H4 binds to retinoic acid receptor RXR-alpha (RXRA) and either nuclear receptor coactivator 1 or 2 (NCOA1 or 2) to function as a ligand-activated transcription factor. This complex repressed transcription of the CYP7A1 gene (encoding cholesterol 7alpha-hydroxylase, the rate-limiting enzyme in bile acid synthesis) (Holt et al. 2003) and activated the SLC10A2 and 6 genes (encoding Ileal sodium/bile acid cotransporters, both bile acid transporters) (Plass et al. 2002, Ananthanarayanan et al. 2001). Thus, NR1H4 is one of the most important regulators of bile acid metabolism, regulating bile acid synthesis, conjugation, secretion and uptake (Lee et al. 2006, Houten et al. 2006).
NR1H4 + DCA,CDCA,LCHA => NR1H4:DCA,CDCA,LCHA
Compartment: nucleoplasm
Enzyme or catalyst: NR1H4, bile acid nuclear receptor activity
Where:
  DCA,CDCA,LCHA = any of DCA, CDCA, LCHA
  DCA = deoxycholate
  CDCA = chenodeoxycholate
  LCHA = lithocholate
  NR1H4:DCA,CDCA,LCHA = complex of NR1H4, DCA,CDCA,LCHA
Evidence (PubMed): 12393883, 16908160, 11870371, 10334993, 11387316, 12815072, 10334992, 16541101
Next: step 16, step 2
Leads on, in another pathway, to: Expression of CYP7A1 (in PPARA activates gene expression); CYP7B1 7-hydroxylates 25OH-CHOL (in Synthesis of bile acids and bile salts); 27-hydroxycholesterol is 7alpha-hydroxylated (in Synthesis of bile acids and bile salts via 27-hydroxycholesterol); CYP7A1 7-hydroxylates CHOL (in Synthesis of bile acids and bile salts via 7alpha-hydroxycholesterol)

Step 2: Co-transport (influx) of bile salts and acids and sodium ions by ASBT
A molecule of extracellular bile salt or bile acid (cholate, chenodeoxycholate, or their glycine or taurine conjugates) and a sodium ion are transported into the cytosol, mediated by ASBT (apical sodium-dependent bile acid transporter; SLC10A2) in the plasma membrane. In the body, ASBT is expressed on the apical surfaces of enterocytes, and this reaction is the first step in the process by which bile salts and acids are reaborbed from the intestinal lumen and returned to the liver (Kullak-Ublick et al. 2004, Trauner & Boyer 2002). Cytosolic ileal bile acid binding protein (IBABP, FABP6) mediates the transcellular movement of bile acids to the basolateral membrane across which they exit the cells via organic solute transporters (OST) (Kurz et al. 2003). Between the two transport systems (ASBT and OST), ~95% of bile acids and salts are absorbed in the terminal ileum and returned back to the liver via the portal system to be uptaken and resecreted in bile.
Na+ [extracellular region] + bile salts and acids [extracellular region] => Na+ [cytosol] + bile salts and acids [cytosol]
Enzyme or catalyst: SLC10A2 [plasma membrane], bile acid:sodium symporter activity
Activators (+): NCOA1,2:RXRA:NR1H4:DCA,CDCA,LCHA [nucleoplasm]
Where:
  bile salts and acids = any of CCA, GCCA, TCCA, CDCA, GCDCA, TCDCA
  CCA = cholate
  GCCA = glycocholate
  TCCA = taurocholate
  GCDCA = glycochenodeoxycholate
  TCDCA = taurochenodeoxycholate
  NCOA1,2:RXRA:NR1H4:DCA,CDCA,LCHA = complex of NR1H4:DCA,CDCA,LCHA, NCOA1, RXRA, NCOA2
Evidence (PubMed): 12486725, 14699511, 12663868
Next: step 3

Step 3: Bile salts bind FABP6
Cytosolic ileal bile acid binding protein (IBABP, FABP6) (Fujita et al. 1995) mediates the intracellular binding and movement of bile acids (Kurz et al. 2003) to the basolateral membrane where organic solute transporters (OSTs) export bile acids and salts into the portal circulation to be returned to the liver.
FABP6 + bile salts and acids => bile salts and acids:FABP6
Compartment: cytosol
Where:
  bile salts and acids:FABP6 = complex of FABP6, bile salts and acids
Evidence (PubMed): 12486725, 7588781
Next: step 4

Step 4: Bile salts dissociate from FABP6
Cytosolic ileal bile acid binding protein (IBABP, FABP6) (Fujita et al. 1995) mediates the intracellular binding and movement of bile acids (Kurz et al. 2003) to the basolateral membrane where organic solute transporters (OSTs) export bile acids and salts into the portal circulation to be returned to the liver. It is assumed that bile acids dissociate from FABP6 by an as-yet unknown mechanism before OSTs transport them across the basolateral membrane.
bile salts and acids:FABP6 => FABP6 + bile salts and acids
Compartment: cytosol
Evidence (PubMed): 12486725, 7588781
Next: step 5

Step 5: Efflux of bile salts from enterocytes to portal system by MRP3
A molecule of glycocholate, taurocholate, or taurochenodeoxycholate is transported from the cytosol to the extracellular space, coupled to the hydrolysis of a molecule of cytosolic ATP to ADP and orthophosphate. This reaction is mediated by ABCC3 (MRP3). In the body, this reaction mediates the release of bile salts from enterocytes into the blood (Kullak-Ublick et al. 2004; Trauner and Boyer 2002). In the cytosol, bile salts and acids are bound to a carrier protein, FABP6 (I-BABP) (Fujita et al. 1995), and in the blood these molecules are complexed with albumin. The mechanisms by which transport across the plasma membrane is coupled to release from FABP6 and binding to albumin are unknown, so the entire process is annotated as a single concerted event.
ATP [cytosol] + bile salts and acids [cytosol] => bile salts and acids [extracellular region] + ADP [cytosol] + Pi [cytosol]
Enzyme or catalyst: ABCC3 [plasma membrane], ABC-type bile acid transporter activity
Evidence (PubMed): 12704183, 14699511, 12663868, 12220224, 7588781, 10987286
Next: step 13, step 6, step 8, step 14, step 9

Step 6: SLCO1A2 transports
A molecule of extracellular bile salt (glyco- or taurocholate or taurochenodeoxycholate) or bile acid (cholate or chenodeoxycholate) is transported into the cytosol, mediated by OATP-A (SLCO1A2) in the plasma membrane. Bile salts and acids exist in the blood as complexes with serum albumin, and their uptake by OATP-A must involve disruption of this complex, but the molecular mechanism coupling release of a bile salt or acid from albumin to its uptake by OATP-A is unknown. In the body, OATP-A is expressed only at low levels on the basolateral surfaces of hepatocytes and may play only a minor role in the uptake of bile salts and acids by the liver (Kullak-Ublick et al. 2004; Trauner and Boyer 2002).
bile salts and acids [extracellular region] => bile salts and acids [cytosol]
Enzyme or catalyst: SLCO1A2 [plasma membrane], bile acid transmembrane transporter activity
Evidence (PubMed): 14699511, 12663868, 7557095
Next: step 15, step 11

Step 7: OSTA:OSTB exports bile salts from enterocytes to the portal system
Bile salt and acid uptake across the apical membrane of ileal enterocytes is mediated mainly by the apical sodium-dependent bile acid transporter, ASBT, whereas basolateral efflux into the portal blood system is mediated largely by the heterodimeric organic solute transporter SLC51A:SLC51B (OSTA:OSTB) (Seward et al. 2003, Ballatori et al. 2005). Heterodimerization of SLC51 alpha and beta subunits is required not only for plasma membrane localisation but also for increased stability of the proteins (Li et al. 2007).
bile salts and acids [cytosol] => bile salts and acids [extracellular region]
Enzyme or catalyst: OSTA:OSTB [plasma membrane], bile acid transmembrane transporter activity
Where:
  OSTA:OSTB = complex of SLC51A, SLC51B
Evidence (PubMed): 16317684, 17650074
Next: step 8

Step 8: Bile salts and acids bind ALB
Bile salts and acids are transported in the blood primarily bound to serum albumin (ALB) (Rudman & Kendall 1957, Roda et al. 1982).
bile salts and acids + ALB => ALB:bile salts and acids
Compartment: extracellular region
Where:
  ALB:bile salts and acids = complex of bile salts and acids, ALB
Evidence (PubMed): 13416382, 7077161
Next: step 9

Step 9: NTCP takes up bile salts and Na+ into the liver
A molecule of extracellular bile salt (glyco- or taurocholate, or glyco- or taurochenodeoxycholate) and two sodium ions are transported into the cytosol, mediated by NTCP (Na+ / taurocholate cotransporter) in the plasma membrane. Bile salts exist in the blood as complexes with serum albumin, and their uptake by NTCP must involve disruption of this complex, but the molecular mechanism of the coupling of the release of a bile salt from albumin to its uptake by NTCP is unknown. In the body, NTCP is expressed on the basolateral surfaces of hepatocytes, and this reaction is the major route by which bile salts reaborbed from the intestinal lumen into the portal circulation are recovered by the liver (Kullak-Ublick et al. 2004; Trauner and Boyer 2002).
2 Na+ [extracellular region] + bile salts and acids [extracellular region] => 2 Na+ [cytosol] + bile salts and acids [cytosol]
Enzyme or catalyst: SLC10A1 [plasma membrane], bile acid:sodium symporter activity
Evidence (PubMed): 8132774, 14699511, 12663868
Next: step 15

Step 10: Bile salts and acids dissociate from ALB
Bile salts and acids exist in the blood as complexes with serum albumin (ALB) (Rudman & Kendall 1957, Roda et al. 1982), and their uptake by hepatocytes must involve disruption of this complex, but the molecular mechanism coupling release of a bile salt or acid from ALB is unknown.
ALB:bile salts and acids => bile salts and acids + ALB
Compartment: extracellular region
Evidence (PubMed): 13416382, 7077161

Step 11: Cytosolic cholate and chenodeoxycholate are conjugated with Coenzyme A (SLC27A5 BACS)
Cholate or chenodeoxycholate, coenzyme A, and ATP react to form their CoA conjugates, AMP, pyrophosphate and water. This reaction is catalyzed by SLC27A5 (BACS) associated with the endoplasmic reticulum membrane, but the substrates and products are cytosolic (Mihalik et al. 2002).
CCA,CDCA + CoA-SH + ATP => AMP + choloyl-CoA; chenodeoxycholoyl-CoA + H2O + PPi
Compartment: cytosol
Enzyme or catalyst: SLC27A5 [endoplasmic reticulum membrane], long-chain fatty acid-CoA ligase activity (EC 6.2.1.3)
Where:
  CCA,CDCA = any of CDCA, CCA
  CoA-SH = coenzyme A(4-)
  choloyl-CoA; chenodeoxycholoyl-CoA = any of choloyl-CoA, chenodeoxycholoyl-CoA
Evidence (PubMed): 11980911
Next: step 12

Step 12: Cytosolic chenodeoxycholoyl-CoA or choloyl-CoA are conjugated with glycine or taurine
Cytosolic bile acid-CoA conjugates (choloyl-CoA; chenodeoxycholoyl-CoA) react with the amino acids glycine and taurine, generating the corresponding bile salts and coenzyme A, catalyzed by BAAT (bile acid-CoA:amino acid N-acetyltransferase). In the body, this reaction occurs in hepatocytes and is the means by which bile acids recovered from the intestine are converted to bile salts before being released again into the bile (Kullak-Ublick et al. 2004; Trauner and Boyer 2002).
choloyl-CoA; chenodeoxycholoyl-CoA + Gly, TAU => CoA-SH + bile salts
Compartment: cytosol
Enzyme or catalyst: BAAT, acyltransferase activity (EC 2.3)
Where:
  Gly, TAU = any of L-glycine, TAU
  L-glycine = glycine zwitterion
  TAU = taurine zwitterion
  bile salts = any of GCCA, GCDCA, TCCA, TCDCA
Evidence (PubMed): 10884298, 2037576, 14699511, 12663868, 8034703
Next: step 15

Step 13: Transport (influx) of glycocholate and taurocholate by OATP-C
A molecule of extracellular glycocholate (GCCA) or taurocholate (TCCA) is transported into the cytosol, mediated by OATP-C (SLCO1B1) in the plasma membrane. GCCA and TCCA exist in the blood as complexes with serum albumin (ALB), and its uptake by OATP-C must involve disruption of this complex, but the molecular mechanism coupling disruption and uptake is unknown. In the body, OATP-C is expressed on the basolateral surfaces of hepatocytes and may play a role in the uptake of GCCA and TCCA by the liver under physiological conditions (Kullak-Ublick et al. 2004, Trauner & Boyer 2002).
GCCA, TCCA [extracellular region] => GCCA, TCCA [cytosol]
Enzyme or catalyst: SLCO1B1 [plasma membrane], bile acid transmembrane transporter activity
Where:
  GCCA, TCCA = any of GCCA, TCCA
Evidence (PubMed): 11159893, 10358072, 14699511, 12663868, 10601278
Next: step 15

Step 14: SLCO1B3 transports ALB:(GCCA, TCCA) from extracellular region to cytosol
A molecule of extracellular glycocholate or taurocholate is transported into the cytosol, mediated by OATP-8 (SLCO1B3) in the plasma membrane. Glycocholate and taurocholate exist in the blood as complexes with serum albumin, and their uptake by OATP-8 must involve disruption of these complexes, but the molecular mechanism coupling disruption and uptake is unknown. In the body, OATP-8 is expressed on the basolateral surfaces of hepatocytes and may play a role in the uptake of glycocholate and taurocholate by the liver under physiological conditions (Kullak-Ublick et al. 2004; Trauner and Boyer 2002).
GCCA, TCCA [extracellular region] => GCCA, TCCA [cytosol]
Enzyme or catalyst: SLCO1B3 [plasma membrane], bile acid transmembrane transporter activity
Evidence (PubMed): 11159893, 14699511, 12663868
Next: step 15

Step 15: ABCB11 transports bile salts from cytosol to extracellular region
A molecule of glycocholate, glycochenodeoxycholate, taurocholate, or taurochenodeoxycholate is transported from the cytosol to the extracellular space, coupled to the hydrolysis of a molecule of cytosolic ATP to ADP and orthophosphate. This reaction is mediated by ABCB11 (bile salt export pump). In the body, this reaction mediates the release of bile salts from the liver cells into the bile (Kullak-Ublick et al. 2004); the role of ABCB11 in the reaction is confirmed by the observed failure of bile salt export in patients in whom the transporter is defective (Noe et al. 2005).
H2O [cytosol] + bile salts [cytosol] + ATP [cytosol] => ADP [cytosol] + Pi [cytosol] + bile salts [extracellular region]
Enzyme or catalyst: ABCB11 [plasma membrane], ABC-type bile acid transporter activity
Evidence (PubMed): 12404239, 16039748, 14699511, 12404240
Follows, from another pathway: bile salts (peroxisomal matrix) => bile salts (cytosol) (in Synthesis of bile acids and bile salts via 7alpha-hydroxycholesterol)

Step 16: FXR:bile acids binds RXRA and NCOA1,2
The nuclear orphan protein bile acid receptor aka farnesoid X-activated receptor (NR1H4 aka FXR) can be activated by bile acids and their salts, its physiological ligands. Bile acids tested to activate NR1H4 are chenodeoxycholic acid (CDCA), lithocholic acid (LCHA) and deoxycholic acid (DCA) (Parks et al. 1999, Makishima et al. 1999). Once bound to its ligand, activated NR1H4 binds to retinoic acid receptor RXR-alpha (RXRA) and either nuclear receptor coactivator 1 or 2 (NCOA1 or 2) to function as a ligand-activated transcription factor. This complex repressed transcription of the CYP7A1 gene (encoding cholesterol 7alpha-hydroxylase, the rate-limiting enzyme in bile acid synthesis) (Holt et al. 2003) and activated the SLC10A2 and 6 genes (encoding Ileal sodium/bile acid cotransporters; both bile acid transporters) (Plass et al. 2002, Ananthanarayanan et al. 2001). Thus, NR1H4 is one of the most important regulators of bile acid metabolism, regulating bile acid synthesis, conjugation, secretion and uptake (Lee et al. 2006, Houten et al. 2006).
NR1H4:DCA,CDCA,LCHA + NCOA1,NCOA2,RXRA => NCOA1,2:RXRA:NR1H4:DCA,CDCA,LCHA
Compartment: nucleoplasm
Enzyme or catalyst: NCOA1,NCOA2,RXRA, transcription coregulator activity
Where:
  NCOA1,NCOA2,RXRA = any of NCOA1, NCOA2, RXRA
Evidence (PubMed): 16908160, 11870371, 10334993, 11387316, 12815072, 16541101, 10334992

Step 17: STARD5 binds DCA, LCA
StAR-related lipid transfer protein 5 (STARD5) binds a molecule of deoxycholate (DCA) or lithocholate (LCA).
STARD5 is highly expressed in at least three cell types targeted by bile acids: liver macrophage Kupffer cells, peripheral macrophages and kidney proximal tubule cells. Unlike members 4 and 6 of the STARD subfamily of START-containing proteins, STARD5 has low or no affinity for cholesterol but instead, specifically binds primary and secondary bile acids. STARD5's affinity for the secondary bile acids deoxycholic acid (DCA) and lithocholic acid (LCA), which lack the alpha-OH in C7, is greater than that of the primary bile acids cholic acid (CA) and chenodeoxycholic acid (CDCA) (Letourneau et al. 2012, Letourneau et al. 2013). The physiological roles played by STARD5 remain to be elucidated but it could act as a bile acid transporter or sensor.
STARD5 + DCA, LCA => STARD5:DCA/LCA
Compartment: cytosol
Enzyme or catalyst: STARD5, bile acid binding
Where:
  DCA, LCA = any of DCA, LCA
  LCA = lithocholate
  STARD5:DCA/LCA = complex of STARD5, DCA, LCA
Evidence (PubMed): 23337244, 23018617

Genes (18): ABCB11, ABCC3, ALB, BAAT, FABP6, NCOA1, NCOA2, NR1H4, RXRA, SLC10A1, SLC10A2, SLC27A5, SLC51A, SLC51B, SLCO1A2, SLCO1B1, SLCO1B3, STARD5